MNXR177702: RXN0-5413.c

Reaction: UDP (MNXM1102128) + CPD0-1192 (MNXM726758) = UDP-N-acetyl-alpha-D-glucosamine (MNXM1104529)
Not balanced or not checked.
Compounds:
- UDP (MNXM1102128; chebi:58223), C9H11N2O12P2, charge -3, SMILES O=C1C=CN([C@@H]2O[C@H](COP(=O)([O-])OP(=O)([O-])[O-])[C@@H](O)[C@H]2O)C(=O)N1
- CPD0-1192 (MNXM726758; seedM:cpd26014), C32H52N4O21*2, charge 0, SMILES [*]OC[C@H]1O[C@@H](OC[C@H]2O[C@@H](OC[C@H]3O[C@@H](OC[C@H]4O[C@@H](O[*])[C@H](NC(C)=O)[C@@H](O)[C@@H]4O)[C@H](NC(C)=O)[C@@H](O)[C@@H]3O)[C@H](NC(C)=O)[C@@H](O)[C@@H]2O)[C@H](NC(C)=O)[C@@H](O)[C@@H]1O
- UDP-N-acetyl-alpha-D-glucosamine (MNXM1104529; chebi:57705), C17H25N3O17P2, charge -2, SMILES CC(=O)N[C@H]1[C@@H](OP(=O)([O-])OP(=O)([O-])OC[C@H]2O[C@@H](N3C=CC(=O)NC3=O)[C@H](O)[C@@H]2O)O[C@H](CO)[C@@H](O)[C@@H]1O

The same reaction in each source database:
- ModelSEED rxn26339 (RXN0-5413.c): UDP-N-acetylglucosamine = UDP + CPD0-1192
- ModelSEED rxn26340 (RXN0-5413.p): UDP-N-acetylglucosamine = UDP + CPD0-1192
